Organism: Mus musculus
Source: PhosphoSitePlus regulatory sites

Modified sites with a known effect (4):
- S805 phosphorylation: IPVRHRRsRSAGSRW | domain MKLP1_Arf_bdg | function: intracellular localization | process: cell cycle regulation; cytoskeletal reorganization | note: regulates cytokinesis | PMID 15199097
- S807 phosphorylation: VRHRRSRsAGSRWVD | domain MKLP1_Arf_bdg | function: intracellular localization | process: cell cycle regulation; cytoskeletal reorganization | note: regulates cytokinesis | PMID 15199097
- S904 phosphorylation: TGSRKRRsSTLAPAQ | function: intracellular localization | process: cell cycle regulation; cytoskeletal reorganization | note: regulates cytokinesis | PMID 15199097
- S905 phosphorylation: GSRKRRSsTLAPAQP | function: intracellular localization | process: cell cycle regulation; cytoskeletal reorganization | note: regulates cytokinesis | PMID 15199097

Protein: Kif23 (kinesin family member 23)
Protein type: Microtubule-binding; Motility/polarity/chemotaxis; Motor
UniProt: E9Q5G3
